Pathway figure: Genes in choline/1-carbon metabolism and related pathways influence hepatic lipid balance
Paper: Genetic signatures in choline and 1-carbon metabolism are associated with the severity of hepatic steatosis. Karen D. Corbin, et al. FASEB J. 2013 Apr;27(4):1674-1689. PMC3606533, F1
Text mining of the figure suggests these Homo sapiens genes: MTHFR, SLC44A1, CHDH, BHMT, PEMT, PNPLA3, ABCB4, APC

Caption: Genes in choline/1-carbon metabolism and related pathways influence hepatic lipid balance. One factor that influences accumulation of fat in the liver is excess calorie intake, as fatty acids are taken up by the liver and glucose is converted to lipids in the liver. At the same time, lipids are secreted from the liver, mainly as very low density lipoproteins (VLDLs). The net balance between lipid inputs and outputs determines whether hepatic steatosis develops. Secretion of VLDL requires synthesis of a lipid envelope containing apoproteins and phosphatidylcholine (PtdCho). APOC3 is needed for apolipoprotein synthesis. PtdCho is formed from choline, or from methyl-groups in S-adenosylmethionine (AdoMet) that can be derived from choline or from 1-carbon pool (via methyl-tetrahydrofolate; MTHFR encodes for the enzyme that forms 5-methyl-terahydrofolate). Choline transport into the hepatocyte and then into the mitochondria is mediated by the gene product of SLC44A1. CHDH, BHMT, and PEMT are important genes for the pathway forming PtdCho. PtdCho can be used to make VLDL, or can be hydrolyzed in a pathway involving PNPLA3, or secreted in bile by a flippase encoded for by ABCB4. We found that SNP patterns across multiple genes, including ABCB4, APOC3, CHDH, PEMT, PNPLA3, MTHFR, and SLC44A1, were associated with hepatic steatosis burden.
